Regulated entity: E2F3
Type: protein
Organism: Homo sapiens
Identifier: O00716
Protein name: Transcription factor E2F3

Curated causal relations that act on it:
1. CHEK1 (Serine/threonine-protein kinase Chk1) up-regulates E2F3 by phosphorylation at Ser124 (PALGRGGsGGGGGPP).
  Evidence (PMID 19917728; Homo sapiens): These results suggest that e2f3a is directly phosphorylated by chk kinases and that the phosphorylation of serine 124 is required for the posttranslational induction of e2f3a protein by chemotherapy.